Isopentenyl diphosphate biosynthesis via DXP pathway in Acinetobacter baumannii (strain AB0057)

Class: Isoprenoid biosynthesis

Sub-pathway: isopentenyl diphosphate from 1-deoxy-D-xylulose 5-phosphate
Step 1 of 6: 1-deoxy-D-xylulose 5-phosphate reductoisomerase, gene dxr (AB57_2316), UniProt B7I9U9, EC 1.1.1.267
  1-deoxy-D-xylulose 5-phosphate + NADPH + H(+) => 2-C-methyl-D-erythritol 4-phosphate + NADP(+) [RHEA:13717]
  Cofactors: Mg(2+), Mn(2+)
  Function: Catalyzes the NADPH-dependent rearrangement and reduction of 1-deoxy-D-xylulose-5-phosphate (DXP) to 2-C-methyl-D-erythritol 4-phosphate (MEP).
  Evidence for the pathway: by sequence model
Step 3 of 6: 4-diphosphocytidyl-2-C-methyl-D-erythritol kinase, gene ispE (AB57_0883), UniProt B7I7P3, EC 2.7.1.148
  4-CDP-2-C-methyl-D-erythritol + ATP = 4-CDP-2-C-methyl-D-erythritol 2-phosphate + ADP + H(+) [RHEA:18437]
  Evidence for the pathway: by sequence model
Step 4 of 6: 2-C-methyl-D-erythritol 2,4-cyclodiphosphate synthase, gene ispF (AB57_2327), UniProt B7I9W0, EC 4.6.1.12
  4-CDP-2-C-methyl-D-erythritol 2-phosphate = 2-C-methyl-D-erythritol 2,4-cyclic diphosphate + CMP [RHEA:23864]
  Cofactors: a divalent metal cation
  Evidence for the pathway: by sequence model
Step 5 of 6: 4-hydroxy-3-methylbut-2-en-1-yl diphosphate synthase (flavodoxin), gene ispG (AB57_0604), UniProt B7I5G7, EC 1.17.7.3
  (2E)-4-hydroxy-3-methylbut-2-enyl diphosphate + oxidized [flavodoxin] + H2O + 2 H(+) = 2-C-methyl-D-erythritol 2,4-cyclic diphosphate + reduced [flavodoxin] [RHEA:43604]
  Cofactors: [4Fe-4S] cluster
  Evidence for the pathway: by sequence model
Step 6 of 6: 4-hydroxy-3-methylbut-2-enyl diphosphate reductase, gene ispH (AB57_3626), UniProt B7IAU0, EC 1.17.7.4
  isopentenyl diphosphate + 2 oxidized [2Fe-2S]-[ferredoxin] + H2O = (2E)-4-hydroxy-3-methylbut-2-enyl diphosphate + 2 reduced [2Fe-2S]-[ferredoxin] + 2 H(+) [RHEA:24488]
  dimethylallyl diphosphate + 2 oxidized [2Fe-2S]-[ferredoxin] + H2O = (2E)-4-hydroxy-3-methylbut-2-enyl diphosphate + 2 reduced [2Fe-2S]-[ferredoxin] + 2 H(+) [RHEA:24825]
  Cofactors: [4Fe-4S] cluster
  Function: Catalyzes the conversion of 1-hydroxy-2-methyl-2-(E)-butenyl 4-diphosphate (HMBPP) into a mixture of isopentenyl diphosphate (IPP) and dimethylallyl diphosphate (DMAPP). Acts in the terminal step of the DOXP/MEP pathway for isoprenoid precursor biosynthesis.
  Evidence for the pathway: by sequence model
